triclocarban
organism not stated, Comparative Toxicogenomics Database, MeSH C009540

Triclocarban results in increased expression of mRNA:
- ESR1, NR1I3 (PMID 22761658)

Triclocarban results in decreased activity of protein:
- EPHX2 (PMID 21741984)
